Yilmaz2016 - Genome scale metabolic model - Caenorhabditis elegans (iCEL1273) (BioModels MODEL1604210000): One carbon pool by folate
Organism: Caenorhabditis elegans
17 reactions and 8 genes.

- Folate + NADH <=> 7,8-Dihydrofolate + NAD+ in the cytosol. dihydrofolate:NAD+ oxidoreductase, encoded by dhfr-1.
- 7,8-Dihydrofolate + H+ + NADH <=> NAD+ + 5,6,7,8-Tetrahydrofolate in the cytosol. 5,6,7,8-tetrahydrofolate:NAD+ oxidoreductase, encoded by dhfr-1.
- 7,8-Dihydrofolate + H+ + NADPH <=> NADP+ + 5,6,7,8-Tetrahydrofolate in the cytosol. 5,6,7,8-tetrahydrofolate:NADP+ oxidoreductase, encoded by dhfr-1.
- ATP + Formate + 5,6,7,8-Tetrahydrofolate <=> 10-Formyltetrahydrofolate + ADP + Phosphate in the cytosol. Formate:tetrahydrofolate ligase (ADP-forming), encoded by K07E3.4.
- H2O + 5,10-Methenyltetrahydrofolate <=> 10-Formyltetrahydrofolate + H+ in the cytosol. 5,10-Methenyltetrahydrofolate 5-hydrolase (decyclizing), encoded by K07E3.4 or dao-3.
- 10-Formyltetrahydrofolate + H2O + NADP+ => CO2 + H+ + NADPH + 5,6,7,8-Tetrahydrofolate in the cytosol. 10-formyltetrahydrofolate:NADP+ oxidoreductase, encoded by alh-3.
- N1-(5-Phospho-D-ribosyl)glycinamide + 5,10-Methenyltetrahydrofolate + H2O <=> N2-Formyl-N1-(5-phospho-D-ribosyl)glycinamide + 5,6,7,8-Tetrahydrofolate + 2 H+ in the cytosol. 5'-Phosphoribosyl-N-formylglycinamide formation by 5,10-Methenyltetrahydrofolate, encoded by F38B6.4.
- Folate + NADPH <=> 7,8-Dihydrofolate + NADP+ in the cytosol. dihydrofolate:NADP+ oxidoreductase, encoded by dhfr-1.
- 5,10-Methylenetetrahydrofolate + NADP+ <=> 5,10-Methenyltetrahydrofolate + NADPH in the mitochondria. 5,10-methylenetetrahydrofolate:NADP+ oxidoreductase, encoded by K07E3.4.
- H2O + 5,10-Methenyltetrahydrofolate <=> 10-Formyltetrahydrofolate + H+ in the mitochondria. 5,10-Methenyltetrahydrofolate 5-hydrolase (decyclizing), encoded by K07E3.4 or dao-3.
- ATP + Formate + 5,6,7,8-Tetrahydrofolate <=> 10-Formyltetrahydrofolate + ADP + Phosphate in the mitochondria. Formate:tetrahydrofolate ligase (ADP-forming), encoded by K07E3.4.
- H2O + 5,10-Methenyltetrahydrofolate <=> 5-Formyltetrahydrofolate + H+ in the mitochondria. S-Aminomethyldihydrolipoylprotein:(6S)-tetrahydrofolate aminomethyltransferase (ammonia-forming), encoded by gcst-1.
- 5-Formyltetrahydrofolate + ATP => ADP + 5,10-Methenyltetrahydrofolate + Phosphate in the mitochondria. 5-Formyltetrahydrofolate cyclo-ligase (ADP-forming), encoded by Y106G6E.4.
- 5,10-Methylenetetrahydrofolate + NADP+ <=> 5,10-Methenyltetrahydrofolate + NADPH in the cytosol. 5,10-methylenetetrahydrofolate:NADP+ oxidoreductase, encoded by K07E3.4.
- 5,10-Methylenetetrahydrofolate + NAD+ <=> 5,10-Methenyltetrahydrofolate + NADH in the cytosol. 5,10-methylenetetrahydrofolate:NAD+ oxidoreductase, encoded by dao-3.
- 2 H+ + 5,10-Methylenetetrahydrofolate + NADPH <=> 5-Methyltetrahydrofolate + NADP+ in the cytosol. 5-methyltetrahydrofolate:NADP+ oxidoreductase, encoded by mthf-1.
- 2 H+ + 5,10-Methylenetetrahydrofolate + NADH <=> 5-Methyltetrahydrofolate + NAD+ in the cytosol. 5-methyltetrahydrofolate:NAD+ oxidoreductase, encoded by mthf-1.